Organism: Escherichia coli K-12 MG1655
EC: 1.3.8.13
General function: Involved in acyl-CoA dehydrogenase activity
Specific function: Catalyzes the reduction of crotonobetainyl-CoA to gamma- butyrobetainyl-CoA

Reactions:
Crotonobetainyl-CoA + reduced electron acceptor => gamma-Butyrobetainyl-CoA + oxidized electron acceptor
gamma-Butyrobetainyl-CoA + an oxidized electron acceptor <=> Crotonobetainyl-CoA + a reduced electron acceptor

Metabolites:
Crotonobetainyl-CoA; gamma-Butyrobetainyl-CoA

Gene Ontology:
Function: acyl-CoA dehydrogenase activity; adenyl nucleotide binding; binding; catalytic activity; FAD or FADH2 binding; nucleoside binding; oxidoreductase activity; oxidoreductase activity, acting on the CH-CH group of donors; purine nucleoside binding
Process: metabolic process; oxidation reduction

References:
PMID 9278503, PMID 7815937, PMID 16738553, PMID 10209289, PMID 1630901

Protein: Crotonobetainyl-CoA dehydrogenase (caiA, b0039, UniProt P60584); also called Crotonobetainyl-CoA reductase